Cardiac mitochondrion model: Glycolysis / Gluconeogenesis
Organism: Homo sapiens
14 reactions.
The model file names no subsystems; reactions are grouped by the subsystem or pathway that their identifiers have in BiGG, VMH, KEGG or MetaCyc, so a group may be only a fragment of its pathway.

1. Enolase, EC 4.2.1.11
   D-Glycerate 2-phosphate ⇌ H2O + Phosphoenolpyruvate  (cytosol)

2. Pyruvate kinase, EC 2.7.1.40
   ADP C10H12N5O10P2 + H+ + Phosphoenolpyruvate → ATP C10H12N5O13P3 + Pyruvate  (cytosol)

3. L-lactate dehydrogenase, EC 1.1.1.27
   lac-L(c) + NAD+ ⇌ H+ + NADH + Pyruvate  (cytosol)

4. Glucose-6-phosphate isomerase (g6p-B), EC 5.3.1.9
   g6p-B(c) ⇌ f6p-B(c)  (cytosol)

5. Hexokinase (D-glucose:ATP), EC 2.7.1.1, 2.7.1.2
   ATP C10H12N5O13P3 + glc-D(c) → ADP C10H12N5O10P2 + D-Glucose 6-phosphate + H+  (cytosol)

6. Glucose-6-phosphate isomerase, EC 5.3.1.9
   D-Glucose 6-phosphate ⇌ D-Fructose 6-phosphate  (cytosol)

7. Phosphofructokinase, EC 2.7.1.11
   ATP C10H12N5O13P3 + D-Fructose 6-phosphate → ADP C10H12N5O10P2 + D-Fructose 1,6-bisphosphate + H+  (cytosol)

8. Fructose-bisphosphate aldolase, EC 4.1.2.13
   D-Fructose 1,6-bisphosphate ⇌ Dihydroxyacetone phosphate + Glyceraldehyde 3-phosphate  (cytosol)

9. Triose-phosphate isomerase, EC 5.3.1.1
   Dihydroxyacetone phosphate ⇌ Glyceraldehyde 3-phosphate  (cytosol)

10. Glyceraldehyde-3-phosphate dehydrogenase, EC 1.2.1.12, 1.2.1.59
   Glyceraldehyde 3-phosphate + NAD+ + Phosphate ⇌ 3-Phospho-D-glyceroyl phosphate + H+ + NADH  (cytosol)

11. Phosphoglycerate kinase, EC 2.7.2.3
   3-Phospho-D-glycerate + ATP C10H12N5O13P3 ⇌ 3-Phospho-D-glyceroyl phosphate + ADP C10H12N5O10P2  (cytosol)

12. Pyruvate dehydrogenase, EC 1.2.1, 1.2.1.51, 1.2.4.1
   CoA + NAD+ + Pyruvate → Acetyl-CoA + CO2 + NADH  (mitochondrion)

13. Phosphoenolpyruvate carboxykinase (GTP), EC 4.1.1.32
   GTP C10H12N5O14P3 + Oxaloacetate → CO2 + GDP C10H12N5O11P2 + Phosphoenolpyruvate  (mitochondrion)

14. Phosphoglycerate mutase, EC 5.4.2.1, 5.4.2.11, 5.4.2.12
   D-Glycerate 2-phosphate ⇌ 3-Phospho-D-glycerate  (cytosol)